Possible Homo sapiens genes, matched automatically to the figure's text: IFI27, PSMD9, ZNRD2, DCTN6, TMED7, H3P23, HRAS, EIF2AK3

Caption: Non-canonical mechanism of cell cycle inhibition by p27kip1. From a molecular point of view, p27kip1 (p27) controls the Ras-MAPK pathway through the modulation of Stathmin (Stm1) activity, thereby limiting ERK1/2-dependent transcription of early response genes such as EGR-1, c-Fos, and Jun-b, and, eventually, cell proliferation. On the left, cells expressing normal levels of wild-type p27 are depicted. Following extracellular stimuli (ECS) such as growth factors, H-Ras is activated at the plasma membrane, leading to a certain amount of MAPK pathway activation. Among other kinases, activated ERK (pERK) phosphorylates p27 (p27-P) and leads to its cytoplasmic displacement. In the cytoplasm, p27 interacts with Stathmin, leading to modulation of microtubule dynamics and endosomal vesicle trafficking. H-Ras is temporarily retained in Rab-5–positive vesicles, where it becomes mono- or bi-ubiquitinated and loses some of its activity. In this setting, the restriction point (R) of the cell cycle is not bypassed and the cell does not proliferate. If the external stimulus persists, p27 will be further phosphorylated, ubiquitinated, and finally degraded. This loss of p27 expression (also depicted in the right panel, exemplified by p27 knockout cells) releases the brake from full H-Ras/MAPK pathway activation, leading to the activation of a transcriptional program that will take the cell from the G1 to S phase of the cell cycle and eventually result in cell proliferation.
Paper: p27kip1: An all-round tumor suppressor. Barbara Belletti, et al. Mol Cell Oncol. 2016;3(5):e1141742. PMC5295474, F1
Pathway figure: Non-canonical mechanism of cell cycle inhibition by p27kip1
